Ligand: dally
Organism: Drosophila melanogaster
Protein name: Division abnormally delayed protein

Receptors in cell-cell communication lists:
- btl (Fibroblast growth factor receptor homolog 2): listed by FlyPhoneDB, FlyPhoneDB2; FGFR signaling pathway; high rank; annotation
- Tsp96F: listed by FlyPhoneDB2; other; moderate rank; prediction